Regulation of EMT by KLF4 in Gastrointestinal Cancer
Regulation of EMT by KLF4 in Gastrointestinal Cancer. Jiujie Cui, et al. Curr Cancer Drug Targets. ;13(9):986-995. PMC4127075, F2

EMT is a product of crosstalk between signaling pathways, including TGF-β, Wnt/β-catenin, Notch, FGF, STAT3 and EGF. By regulating the transcription factors (ZEBs, Snails and Twist), these signaling pathways switch the epithelial phenotype to mesenchymal phenotype. In cancer cells, KLF4 represses the EMT through interacting with TGF-β, Notch and Wnt/β-catenin signaling pathways. The degradation of KLF4 through UPS is necessary to TGF-β induced transcriptional activation. In Notch signaling pathway, KLF4 negatively regulates the expression of Notch1 and functions as a negative modulator of Notch1 target genes’ transcription. KLF4 also interacts with Wnt/β-catenin by antagonizing the binding of β-catenin to TCF and represses the transcriptional activity of TCF.

Candidate Homo sapiens genes, from OCR of the figure and alias matching: EGF, JAG1, EGFR, NOTCH2, NOTCH1, SMAD2, SMAD3, SMAD4, STAT3, CTNNB1, MTOR, KLF4, CDH2, CDH1
